Apo-Aryl-Carrier-Proteins (cpd22378) in ModelSEED biochemistry

formula C3H6NO2R2, charge 1; SMILES *[NH2+][C@@H](CO)C(*)=O

Synonyms: an apo-[aryl-carrier protein]

MetaCyc Apo-Aryl-Carrier-Proteins

Consumed in:
- CoA + APO-ENTB + Apo-Aryl-Carrier-Proteins <=> Adenosine 3-5-bisphosphate + ENTB-CPLX + Holo-Aryl-Carrier-Proteins (rxn19670)
- CoA + Apo-Aryl-Carrier-Proteins <=> Adenosine 3-5-bisphosphate + H+ + Holo-Aryl-Carrier-Proteins (rxn42961)